Reaction catalysed:
- Hydrolyzes the link between N-acetylmuramoyl residues and L-amino acid residues in certain cell-wall glycopeptides
Cofactors recorded on its proteins: Zn(2+) (33)
Pathways recorded on its proteins:
- Cell wall degradation; peptidoglycan degradation (2)
- Cell wall biogenesis; peptidoglycan recycling (1)

Swiss-Prot proteins (97 in 57 organisms):
- Achromobacter lyticus: cwhA (P81717)
- Bacillus licheniformis: cwlL (P36550), cwlM (P37134), Q99125
- Bacillus sp: cwlA (P14892)
- Bacillus subtilis (strain 168): amiE (O05213), blyA (O31982), cwlA (P24808), cwlC (Q06320), cwlD (P50864), cwlH (P54450), lytC (Q02114), xlyA (P39800), xlyB (O34391), yrvJ (O32041)
- Buchnera aphidicola subsp. Acyrthosiphon pisum (strain APS) (Acyrthosiphon pisum symbiotic bacterium): amiB (P57638)
- Buchnera aphidicola subsp. Baizongia pistaciae (strain Bp): amiB (Q89A33)
- Buchnera aphidicola subsp. Schizaphis graminum (strain Sg): amiB (Q8K908)
- Citrobacter freundii: ampD (P82974)
- Drosophila melanogaster (Fruit fly): PGRP-LB (Q8INK6), PGRP-SB1 (Q70PY2), PGRP-SB2 (Q9VV96), PGRP-SC2 (Q9V4X2), PGRP-SC1a (C0HK98), PGRP-SC1b (C0HK99)
- Drosophila simulans (Fruit fly): PGRP-SB2 (Q70PW6), PGRP-SC1a (Q70PU2), PGRP-SC2 (Q70PU1)
- Enterobacter cloacae: ampD (P82973)
- Enterobacteria phage K11 (Bacteriophage K11): Q3ZFI3
- Enterobacteria phage T3 (Bacteriophage T3): 3.5 (P20331)
- Escherichia coli (strain K12): amiA (P36548), amiB (P26365), amiC (P63883), amiD (P75820), ampD (P13016)
- Escherichia coli O6:H1 (strain CFT073 / ATCC 700928 / UPEC): amiC (P63884)
- Escherichia phage T7 (Bacteriophage T7): 3.5 (P00806)
- Haemophilus influenzae (strain ATCC 51907 / DSM 11121 / KW20 / Rd): amiB (P44493), ampD (P44624)
- Homo sapiens (Human): PGLYRP2 (Q96PD5)
- Klebsiella phage KP32 (Bacteriophage KP32): 15 (D1L2U8)
- Lactococcus phage r1t (Bacteriophage r1t): Q38135
- Listeria phage A511 (Bacteriophage A511): PLY511 (Q38653)
- Lysobacter sp: P85143
- Mus musculus (Mouse): Pglyrp2 (Q8VCS0)
- Mycobacterium tuberculosis (strain ATCC 25618 / H37Rv): cwlM (L7N653), Rv3717 (I6Y4D2)
- Neisseria meningitidis serogroup B (strain ATCC BAA-335 / MC58): amiC (Q9K0V3)
- Pneumococcus phage Dp-1 (Bacteriophage Dp-1): PAL (O03979)
- Rickettsia conorii (strain ATCC VR-613 / Malish 7): RC0497 (Q92IC3)
- Salmonella typhimurium (strain LT2 / SGSC1412 / ATCC 700720): amiA (P33772), amiB (P26366), ampD (P0CL03)
- Salmonella typhimurium (strain SL1344): ampD (E1W818)
- Staphylococcus aureus: atl (P0C5Z8), lytA (P24556), sle1 (P0C1U7)
- Staphylococcus aureus (strain COL): atl (Q5HH31), sle1 (Q5HIL2)
- Staphylococcus aureus (strain MRSA252): atl (Q6GI31), sle1 (Q6GJK9)
- Staphylococcus aureus (strain MSSA476): atl (Q6GAG0), sle1 (Q6GC24)
- Staphylococcus aureus (strain MW2): atl (Q8NX96), sle1 (Q7A1T4)
- Staphylococcus aureus (strain Mu3 / ATCC 700698): atl (A7X0T9)
- Staphylococcus aureus (strain Mu50 / ATCC 700699): atl (Q931U5)
- Staphylococcus aureus (strain N315): atl (Q99V41), sle1 (Q7A7E0)
- Staphylococcus aureus (strain NCTC 8325 / PS 47): atl (Q2FZK7), SAOUHSC_00773 (Q2G278), lytO (Q2FX77), SAOUHSC_01515 (Q2FYD8), sle1 (Q2G0U9), SAOUHSC_00671 (Q2G0D4)
- Staphylococcus aureus (strain USA300): sle1 (Q2FJH7)
- Staphylococcus aureus (strain bovine RF122 / ET3-1): sle1 (Q2YVT4)
- Staphylococcus epidermidis: atl (O33635)
- Staphylococcus epidermidis (strain ATCC 12228 / FDA PCI 1200): atl (Q8CPQ1), sle1 (Q8CMN2)
- Staphylococcus epidermidis (strain ATCC 35984 / DSM 28319 / BCRC 17069 / CCUG 31568 / BM 3577 / RP62A): atl (Q5HQB9), sle1 (Q5HRU2)
- Staphylococcus haemolyticus (strain JCSC1435): sle1 (Q4L3C1)
- Staphylococcus phage 2638A: ORF007 (Q4ZD58)
- Staphylococcus phage 812 (Staphylococcus bacteriophage 812): 812_073 (P0DXP1)
- Staphylococcus phage G15: lysGH15 (D6QY02)
- Staphylococcus phage K: ORF30/ORF32 (Q6Y7T6)
- Staphylococcus phage Twort (strain DSM 17442 / HER 48) (Bacteriophage Twort): plyTW (O56788)
- Staphylococcus phage phi11 (Bacteriophage phi-11): Q8SDS7
- Staphylococcus phage phiH5 (Bacteriophage phiH5): LysH5 (B8QIR1)
- Staphylococcus saprophyticus subsp. saprophyticus (strain ATCC 15305 / DSM 20229 / NCIMB 8711 / NCTC 7292 / S-41): sle1 (Q49UX4)
- Streptococcus dysgalactiae: scrM (A0ABU0AAE9)
- Streptococcus phage C1: orf11 (Q7Y3F1)
- Streptococcus pneumoniae phage HB-3: HBL (P32762)
- Streptococcus pneumoniae serotype 4 (strain ATCC BAA-334 / TIGR4): lytA (P06653)
- Sus scrofa (Pig): PGLYRP2 (Q866Y3)

This is EC 3.5.1.28, N-acetylmuramoyl-L-alanine amidase.
Class: Hydrolases (EC 3.-.-.-) > Acting on carbon-nitrogen bonds, other than peptide bonds (EC 3.5.-.-) > In linear amides (EC 3.5.1.-)
Comments:
- Formerly EC 3.4.12.5, EC 3.4.17.7 and EC 3.4.19.10.
